Trim45 (MGI:MGI:1918187)
GO-CAM causal activity model. Organism: Mus musculus.

Annotated activities:
- Trim45 acts causally upstream of or within bone development [mutant phenotype: PMID 22876197]